Glycolysis in Chlamydia caviae (strain ATCC VR-813 / DSM 19441 / 03DC25 / GPIC) (Chlamydophila caviae)

Class: Carbohydrate degradation

Sub-pathway: D-glyceraldehyde 3-phosphate and glycerone phosphate from D-glucose
Step 2 of 4: Glucose-6-phosphate isomerase, gene pgi (CCA_00736), UniProt Q822E7, EC 5.3.1.9
  alpha-D-glucose 6-phosphate = beta-D-fructose 6-phosphate [RHEA:11816]
  Location: Cytoplasm
  Function: Catalyzes the reversible isomerization of glucose-6-phosphate to fructose-6-phosphate.
  Evidence for the pathway: by sequence model

Sub-pathway: D-glyceraldehyde 3-phosphate from glycerone phosphate
Step 1 of 1: Triosephosphate isomerase, gene tpiA (CCA_00308), UniProt Q823U7, EC 5.3.1.1
  D-glyceraldehyde 3-phosphate = dihydroxyacetone phosphate [RHEA:18585]
  Location: Cytoplasm
  Function: Involved in the gluconeogenesis. Catalyzes stereospecifically the conversion of dihydroxyacetone phosphate (DHAP) to D-glyceraldehyde-3-phosphate (G3P).
  Evidence for the pathway: by sequence model

Sub-pathway: pyruvate from D-glyceraldehyde 3-phosphate
Step 2 of 5: Phosphoglycerate kinase, gene pgk (CCA_00061), UniProt Q824S8, EC 2.7.2.3
  (2R)-3-phosphoglycerate + ATP = (2R)-3-phospho-glyceroyl phosphate + ADP [RHEA:14801]
  Location: Cytoplasm
  Evidence for the pathway: by sequence model
Step 3 of 5: 2,3-bisphosphoglycerate-dependent phosphoglycerate mutase, gene gpmA (CCA_00904), UniProt Q821N6, EC 5.4.2.11
  (2R)-2-phosphoglycerate = (2R)-3-phosphoglycerate [RHEA:15901]
  Evidence for the pathway: by sequence model
Step 4 of 5: Enolase, gene eno (CCA_00963), UniProt Q821H7, EC 4.2.1.11
  (2R)-2-phosphoglycerate = phosphoenolpyruvate + H2O [RHEA:10164]
  Cofactors: Mg(2+)
  Location: Cytoplasm. Secreted. Cell surface
  Evidence for the pathway: by sequence model
